Mechanism by which proinflammatory cytokines in the OA knee joint stimulates MSCs to produce IDO1
The role of indoleamine 2,3 dioxygenase 1 in the osteoarthritis. Murad Alahdal, et al. Am J Transl Res. 2020;12(6):2322-2343. PMC7344072, Figure 2

The mechanism by which proinflammatory cytokines in the OA knee joint stimulates MSCs to produce IDO1. IL-1β directly activates ISRE, while TNF-α, and IFN-γ activate ISRE via IRF1 molecule. ISRE signaling stimulates STAT1 which block IDO1 suppressor gene Bin1 and stimulate IDO1 production via NF-κβ pathway. High levels of IDO1 affects chondrocytes biology and inhibits chondrogenesis.

Text mining of the figure suggests these Homo sapiens genes: BIN1, STAT1, IDO1
